Relations of Homo sapiens RBM42 in Comparative Toxicogenomics Database, through Pathway Commons

RBM42 is affected by Arsenic [PMID 25304211]; N(alpha)-methyl-L-tryptophan [PMID 31054353]; Selenium [PMID 19244175]; Vitamin E [PMID 19244175]; acrolein [PMID 32699268]; alpha-pinene [PMID 32699268]; aristolochic acid A [PMID 33212167]; benzo[a]pyrene diol epoxide I [PMID 20018196]; bisphenol A [PMID 33376534]; copper(II) sulfate [PMID 19549813]; hydrogen peroxide [PMID 21179406]; ivermectin [PMID 32959892]; lead(0) [PMID 19921347]; ozone [PMID 32699268]; ribonucleotide; valproic acid [PMID 29154799]; volatile organic compound [PMID 32699268].